Automatic matches of the figure's words to Homo sapiens gene names (unchecked): CD80, CD86, CD28, APC, GZMB, TNF, CD40, CD4, IFNG

Caption: KEGG disease pathways map analysis displays downregulated DEGs influenced by DEX-induced M2c macrophages involved in anti-allograft rejection. (A) The allograft rejection pathway mediates allograft destruction. (B) The antigen processing and presentation pathways mediate T cell and NK cell activation through the major histocompatibility complex (MHC). (C) The C-type lectin receptor signaling pathway mediates helper T cells differentiation. (D) The TNF signaling pathway mediates a number of critical cell functions, including cell proliferation, survival, differentiation, inflammation, and apoptosis. The blue color indicates downregulated DEGs within the pathways. The green boxes represent the annotated protein found in KEGG database library. The white boxes are the unidentified proteins in KEGG database sequences. (E) A Venn diagram illustrates the overlap in TNF expression across all four signaling pathways
Paper: Dexamethasone-Induced MerTK+/high M2c Macrophages Exhibit a Preference for Downregulated Gene Expression Profiles. Zhen-Tao Lee, et al. J Genomics. 2025;13(NA). PMC11980037, F3
Pathway figure: KEGG disease pathways map analysis displays downregulated DEGs influenced by DEX-induced M2c macrophages involved in anti-allograft rejection
